# TRIM22 (tripartite motif containing 22)

Organism: Homo sapiens
Source: OmniPath curated transcription factor targets

Targets, with the resources that list them (2):
- NFKB1 (nuclear factor kappa B subunit 1): CollecTRI, TRRUST; PMID 21651891
- RELA (RELA proto-oncogene, NF-kB subunit): CollecTRI, TRRUST; PMID 21651891
